# Heparan-sulfate 6-O-sulfotransferase 2 (gene HS6ST2, UniProt Q96MM7, HMDBP03073, locus Xq26.2); also called HS6ST-2

Organism: Homo sapiens
Type: enzyme
EC: 2.8.2.-
Location: Membrane; Single-pass type II membrane protein (Potential)
General function: Involved in sulfotransferase activity
Specific function: 6-O-sulfation enzyme which catalyzes the transfer of sulfate from 3'-phosphoadenosine 5'-phosphosulfate (PAPS) to position 6 of the N-sulfoglucosamine residue (GlcNS) of heparan sulfate.
Domains: Sulfotransfer_2 (PF03567)

## Reactions
Phosphoadenosine phosphosulfate + [heparan sulfate]-glucosamine = Adenosine 3',5'-diphosphate + [heparan sulfate]-glucosamine 6-sulfate (experimental data)

## Associated metabolites
Phosphoadenosine phosphosulfate; Adenosine 3',5'-diphosphate

## Pathways
Glycosaminoglycan biosynthesis - heparan sulfate / heparin (map00534)

## Gene Ontology
Biological process: glycosaminoglycan biosynthetic process; small molecule metabolic process; carbohydrate metabolic process
Cellular component: integral to membrane; Golgi membrane
Component: cell part; membrane part; intrinsic to membrane; integral to membrane
Function: catalytic activity; transferase activity; sulfotransferase activity; transferase activity, transferring sulfur-containing groups
Molecular function: sulfotransferase activity
Process: carbohydrate metabolic process; primary metabolic process; metabolic process; carbohydrate biosynthetic process

## References
PMID 14702039, PMID 15489334, PMID 15772651, PMID 17974005, PMID 16303743, PMID 12492399